# 1,3,7-trimethyluric acid 5-monooxygenase
KEGG ortholog K00492
Symbol: tmuM
EC: 1.14.13.212

## Reactions catalysed
1,3,7-Trimethyluric acid + NADH + H+ + Oxygen <=> 1,3,7-Trimethyl-5-hydroxyisourate + NAD+ + H2O (R11153)

## Pathways
Caffeine metabolism (map00232)
Microbial metabolism in diverse environments (map01120)

## Functional classification
Enzymes > 1. Oxidoreductases > 1.14  Acting on paired donors, with incorporation or reduction of molecular oxygen > 1.14.13  With NADH or NADPH as one donor, and incorporation of one atom of oxygen into the other donor > 1.14.13.212  1,3,7-trimethyluric acid 5-monooxygenase

## References
Mohanty SK et al. Delineation of the caffeine C-8 oxidation pathway in Pseudomonas sp. strain CBB1 via characterization of a new trimethyluric acid monooxygenase and genes involved in trimethyluric acid metabolism. J Bacteriol 194:3872-82 (2012) doi:10.1128/JB.00597-12
